Peptidoglycan biosynthesis
Genome-Based Construction of the Metabolic Pathways of Orientia tsutsugamushi and Comparative Analysis within the Rickettsiales Order. Chan-Ki Min, et al. Comp Funct Genomics. 2008;2008:623145. PMC2408715, F5

Peptidoglycan biosynthesis. The pathway for the synthesis of peptidoglycan from UDP-N-acetyl-D-glucosamine is complete. Even though the D-amino acids such as D-glutamate and D-alanine are not likely to be synthesized by O. tsutsugamushi, the genes for incorporating them into glycan are present.

Text mining of the figure suggests these Homo sapiens genes: DAP, TRIM54, CAVIN4
